1-O-(alk-1-enyl)-glycero-3-phosphocholine

SwissLipids class SLM:000001149.
Abbreviation: LPC(P-)
Synonyms: Lysophosphatidylcholine (P-)
Parent class: Monoalkylglycero-3-phosphocholine
Formula: C10H21NO6PR
SMILES: C[N+](C)(C)CCOP([O-])(=O)OCC(O)COC=C[*]
ChEBI: CHEBI:78195
Subclasses: 1-O-(1Z-alkenyl)-sn-glycero-3-phosphocholine
Lipid structures in the class: 16